Organism: Homo sapiens
Assembly: Heterohexamer

Components:
- RBX1 (E3 ubiquitin-protein ligase RBX1, UniProt P62877), 2 copies
- CUL3 (Cullin-3, UniProt Q13618), 2 copies
- KLHL14 (Kelch-like protein 14, UniProt Q9P2G3), 2 copies

EC: 2.3.2.32
Reactome: R-HSA-976101
Evidence: biological system reconstruction evidence based on inference from background scientific knowledge used in manual assertion (ECO:0005547)
References: PMID 24959344, PMID 35580799, PMID 29249570

Complex: CRL3 E3 ubiquitin ligase complex, KLHL14 variant
Complex Portal accession: CPX-8091
Also called: CRL3-KLHL14 complex; BCR E3 ubiquitin ligase complex, KLHL14 variant

E3 ubiquitin ligase which catalyzes the transfer of ubiquitin from an E2 enzyme to a substrate bound to a substrate receptor by promoting the formation of an isopeptide bond between the Ub carboxy-terminus and specific lysine side chains on the substrate.

Properties: The cullin protein (CUL3) acts as an assembly factor that provides a scaffold for assembly of a RING box-domain protein (RBX1) and a BTB (Bric-a-brac, Tramtrack, and Broad) domain-containing proteins as substrate receptor. The BTB adaptor domain dimerizes and recruits two CUL3 subunits into the CRL3 complex via an 8 amino acid N-terminal extension sequence of CUL3 which enables binding to the 3-box, a two-helix extension of the BTB domain, in a hydrophobic groove centrally located between the BTB and BACK domains of the adaptor. The BTB-containing proteins typically host a second protein-protein interaction domain, so that a single subunit functions as both adaptor and substrate-recognition module.

Gene Ontology: Cul3-RING ubiquitin ligase complex (GO:0031463); ubiquitin protein ligase activity (GO:0061630); proteasome-mediated ubiquitin-dependent protein catabolic process (GO:0043161); ubiquitin binding (GO:0043130)